Organism: Arabidopsis thaliana
Source: AGRIS AtRegNet

Repressed targets (1):
- GA3OX1 (AT1G15550), gibberellin 3-oxidase 1: direct, Matsushita et al. 2007

Regulon: AGF1 regulon
Regulator gene: AT4G35390, AT-hook protein of GA feedback 1
